Prolyl 4-hydroxylase inhibitor GSK360A decreases post-stroke brain injury and sensory, motor, and cognitive behavioral deficits
The prolyl 4-hydroxylase inhibitor GSK360A decreases post-stroke brain injury and sensory, motor, and cognitive behavioral deficits. Jin Zhou, et al. PLoS One. 2017;12(9):e0184049. PMC5589177, Fig 1

Three HIF prolyl-4-hydroxylases (PHDs) and one HIF asparaginyl hydroxylase (factor inhibiting HIF; FIH) act as oxygen (O2) sensors by regulating the hydroxylation of HIF-α, which controls the stability and transcriptional activity of the HIF system. In this schematic, under Normoxia hydroxylases utilize oxygen as a co-substrate to catalyzing hydroxylation of a specific proline (P via PHDs) and a specific asparaginyl (N; via FIH) amino acid residues on HIF-α. Proline hydroxylation by PHD marks HIF for degradation (i.e., specifically ubiquitination (UB) occurs by VHLE3 ubiquitin ligase (VHL) binding and then rapid degradation by the ubiquitin–proteasome pathway occurs). Hydroxylation at a conserved asparaginyl residue in the HIF-α carboxy-terminal activation domain also blocks interaction with the CBP/p300 transcriptional co-activator required for binding to HIF-α and to DNA. Thus, in normoxia HIF-α is degraded and “Transcriptional Repression” of the HIF system occurs. Under Hypoxia PHDs and FIH are inhibited. Without the binding of VHL to non-hydroxylated HIF-α, HIF-α is not degraded. The coactivator CBP/p300 does bind to non-hydroxylated HIF-α that then binds to HIF-β and then to DNA resulting in HIF system “Transcriptional Activation”, which further up-regulates the expression of a large array of target genes. These increased target genes increase protein expressions and cellular processes that result in red blood cell production (e.g., erythropoietin; EPO), angiogenesis (e.g., vascular endothelial growth factor; VEGF), free radical scavenging and stem cell homing and differentiation. GSK360A mimics hypoxia by inhibiting PHDs and producing HIF transcriptional activation and the upregulation of EPO and VEGF target genes and EPO and VEGF protein synthesis. This schematic was modified from Schofield and Ratcliffe, 2004 [].
